Gene set: MANDAOKAR_JASMONATE_2H_STAMEN_DIFF
Species: Arabidopsis thaliana
Database: PlantGSEA
Description: Jasmonate-esponsive genes (2hrs)in stamens of Arabaidopsis thaliana (Table S1 PubmedID:16805732)
Collection: Literature

Genes (197):
JR1, SZF1, PMEPCRA, AT3G51450, JAL23, ProT3, AT5G49130, AT1G72510, AT1G74010, AT5G22270, CYP72A13, LHCB2.2, MEB1, OPCL1, CYP91A2, VSP1, AT5G67150, EXPA1, CYP83B1, MVP1, AT2G18480, EXPA10, SUR1, TPPD, GCL1,
MYC2, ILR1, AT5G02940, CYP94C1, AT4G21910, AT5G12890, TBP1, AT5G08750, AT1G31550, CSLA01, MYB24, NIP2, SOT18, KNAT7, HMT3, GSTF9, AT5G44720, APR3, GSTU11, UGT74B1, AT4G11310, NAC2, AT2G44130, AT4G18440, UGT76E12,
CINV1, GSTU7, LOX2, ILL5, GolS1, IGMT5, AT1G76380, AT4G01350, AT1G44790, JAZ7, AT3G07600, KCS5, AT4G12410, CB5-C, CIPK3, CSLA10, HSPRO2, AT1G14130, AT5G37980, ANNAT3, AT5G65300, PGL5, AT4G39130, PUB43, AT1G61890,
PAH1, UGT73B1, MYB21, MHX, HWI1, AT1G13130, LTI30, TBL26, PGIP2, OPR2, SCPL13, CSLG3, PGIP1, CLH1, GSTU5, NAI1, AT3G56200, JMT, UGT78D1, AT1G11440, AT2G32150, JAZ10, RGL3, AT5G38000, AT1G32920,
LHB1B1, BAM5, AT4G02360, AT1G07750, CYP710A2, GGH1, GSTU6, AKN2, CORI3, AIB, EXL4, AT4G25030, DREB1A, AT1G63840, APR1, TRP1, COPT3, ABCG1, AT4G27570, SHN1, AT2G28130, UCP5, GH9B14, AT1G63010, AT5G40340,
GRX480, KCS20, AT5G54940, AT1G06000, AT3G07720, AT2G44500, LOX6, IPMI1, SOT16, NAC3, UGT75B1, LHCA4, EXO70D1, sks5, AT2G43550, ARGAH2, CP1, AT4G33150, AT3G25290, AT2G39980, ILL6, AT2G23450, ENDO2, AT4G29700, UGT73B2,
AT1G54020, NAC6, BPEp, AT5G05600, ZAT6, JAZ1, AT4G30460, 4CL8, ESP, AT2G34810, EXO70H7, AT2G39210, GAE6, AT1G76640, MAPKKK17, TIFY10B, GPT2, AT5G59050, CM3, PROPEP4, AT2G40460, AT2G28400, SSL2, AT4G13790, NUDT8,
AT4G30450, GTR2, NRT1.7, AGL8, BSMT1, AT1G53885, UGT87A2, GLYI7, AT4G13180, AT1G69890, TIFY7, MDAR4, NAC019, CYP86A4, AT5G59080, NIT2, LOX3, AT3G07700, COBL8, VHA-E3, ZIFL1, AT5G23820
